Automatic matches of the figure's words to Homo sapiens gene names (unchecked): EZH2, KDM6A, IDH1, IDH2, JARID2, RBBP7, RBBP4, BAP1, PRC1, CBX7, ASXL2

Caption: The counteracting writer EZH2 and eraser KDM6A/UTX form a pair in regulating an important epigenetic mark, methylation at H3 lysine 27. EZH2 catalyzes the methylation process with help from other components in the Polycomb Repressive Complex 2 (PRC2), while KDM6A, part of the Trithorax complex, removes this repressive mark. The K27me3 mark attracts another Polycomb complex, PRC1, which ubiquitinates H2AK119, and thereby blocks PolII elongation. Another Polycomb complex, PR-DUB is also critical to the maintainance of the repression at a subset of the Polycomb genes, although it removes the H2AK119ub mark and thus counteracts PRC1 in that regard. Mutations and genetic alterations spanning a wide spectrum of human cancers hit this epigenetic pathway. Solid tumors show possibly neomorphic histone K27 mutations (mimicking H3K27me2), UTX mutation, EZH2 amplification and/or overexpression due to genomic loss of the repressive microRNA miR101, as well as amplification/overexpression of the PRC1 member BMI1, and lymphoma exhibits gain-of-function mutations of EZH2, consistent with a gain of Polycomb repression (red boxes) in the affected malignancies. In contrast, myeloid malignancies and ALL, particularly early T-cell precursor ALL show mutations that could sabotage Polycomb repression (blue boxes). Mouse models show that loss of BAP1, the enzymatic unit of PR-DUB, leads to myeloid transformation, although BAP1 mutation in MDS is rare. Gray boxes indicate that the effect on H3K27me3 is not clear.
Paper: Interplay Between the Cancer Genome and Epigenome. Hui Shen, et al. Cell. ;153(1):38-55. PMC3648790, F4
Pathway figure: Interplay Between the Cancer Genome and Epigenome
